AMP biosynthesis via salvage pathway in Leptospira borgpetersenii serovar Hardjo-bovis (strain L550)

Class: Purine metabolism

Sub-pathway: AMP from adenine
Step 1 of 1: Adenine phosphoribosyltransferase, gene apt (LBL_4185), UniProt Q04WP5, EC 2.4.2.7
  AMP + diphosphate = 5-phospho-alpha-D-ribose 1-diphosphate + adenine [RHEA:16609]
  Location: Cytoplasm
  Evidence for the pathway: by sequence model
